RHEA:13329: 3-oxosteroid 1-dehydrogenase

Enzyme classification: EC 1.3.99.4, 3-oxosteroid 1-dehydrogenase
Equation: a 3-oxosteroid + A = a 3-oxo-Delta(1)-steroid + AH2
Left side:
- a 3-oxosteroid [3-oxo steroid]: CHEBI:47788; formula C19H29OR, charge 0; SMILES *C1CCC2C3CCC4CC(=O)CCC4(C)C3CCC12C
- A [hydrogen acceptor]: CHEBI:13193; formula R, charge 0; SMILES *
Right side:
- a 3-oxo-Delta(1)-steroid [3-oxo-Δ1 steroid]: CHEBI:20156; formula C19H27OR, charge 0; SMILES *C1CCC2C3CCC4CC(=O)C=CC4(C)C3CCC12C
- AH2 [hydrogen donor]: CHEBI:17499; formula H2R, charge 0; SMILES [H]*[H]
Reaction SMILES (left to right): *C1CCC2C3CCC4CC(=O)CCC4(C)C3CCC12C.*>>*C1CCC2C3CCC4CC(=O)C=CC4(C)C3CCC12C.[H]*[H]
Status: approved, chemically balanced.
Gene Ontology function: GO:0047571 3-oxosteroid 1-dehydrogenase activity
Cross-references: MetaCyc 3-OXOSTEROID-1-DEHYDROGENASE-RXN; KEGG R03748
General form of 1 reaction(s):
- 5alpha-androstan-3,17-dione + A = 5alpha-androst-1-ene-3,17-dione + AH2 (RHEA:51052)

Enzymes curated in Swiss-Prot (5 proteins, 5 organisms):
- Mycobacterium tuberculosis (strain ATCC 25618 / H37Rv): kstD, 3-oxosteroid 1-dehydrogenase (P71864; experimental; PMID:18031290)
- Mycolicibacterium smegmatis (strain ATCC 700084 / mc(2)155) (Mycobacterium smegmatis): ksdD, 3-oxosteroid 1-dehydrogenase (A0R4S9; experimental; PMID:16000729)
- Rhodococcus opacus (Nocardia opaca): 3-oxosteroid 1-dehydrogenase (Q04616; experimental; PMID:7916596)
- Comamonas testosteroni (Pseudomonas testosteroni): 3-oxosteroid 1-dehydrogenase (Q06401)
- Mycobacterium tuberculosis (strain CDC 1551 / Oshkosh): kstD, 3-oxosteroid 1-dehydrogenase (Q7D5C1; by similarity)

Literature: PMID:18031290, PMID:13673006, PMID:16000729
